A mathematical model


Species
- morphine: symbol species_0; initial 0; CHEBI:17303
- CES2: symbol species_1; initial 0; Ensembl ENSG00000172831. catalyzed in liver; catalytic efficiency is substantially greater for hCE-2 compared to other esterases.
- CES2: symbol species_2; initial 0; Ensembl ENSG00000172831. catalyzed in liver; catalytic efficiency is substantially greater for hCE-2 compared to other esterases.
- Pseudo-ChE: symbol species_3; initial 0; Ensembl ENSG00000114200. pseudocholinesterase
- 6-acetylmorphine: symbol species_4; initial 0; PubChem 5462507. 6-monoacetylmorphine
- CES1: symbol species_5; initial 0; Ensembl ENSG00000198848. catalyzed in liver
- heroin: symbol species_6; initial 0; CHEBI:27808
- morphine metabolism: symbol species_7; initial 0

Reactions
1. id3ad34204 (biochemical reaction): 6-acetylmorphine => morphine
   catalysts: CES1, Pseudo-ChE, CES2 (species_2)
   PMID 16778732, PMID 12773168
2. id8f564c1a (biochemical reaction): morphine => morphine metabolism
3. idee25ceb0 (biochemical reaction): heroin => 6-acetylmorphine
   catalyst: CES1
   PMID 20649590
4. id31025 (biochemical reaction): heroin => morphine
   PMID 16778732
   Catalysis can take place nonenzymatically in the serum as well.
5. id295fda1b (biochemical reaction): heroin => 6-acetylmorphine
   catalyst: CES2 (species_1)
   PMID 20649590
6. id31022 (biochemical reaction): heroin => 6-acetylmorphine
   catalyst: Pseudo-ChE
   PMID 16778732

This is WP2645 (SBML model, repository egonw/xenobiotic-metabolism).

Publication: PMID 2420426

Pathway complementing the morphine metabolism pathway around heroin. The catalytic efficiency is substantially greater for CES2 (a.k.a. hCE-2) compared to other esterases.
[-:-] Miriam data (PUBMED: 16778732) for id3ad34204 already exists. Ignoring...